Organism: Caulobacter vibrioides (strain NA1000 / CB15N) (Caulobacter crescentus)

Sub-pathway: L-arginine from L-ornithine and carbamoyl phosphate
Step 2 of 3: Argininosuccinate synthase, gene argG (CCNA_00128), UniProt B8GXL9, EC 6.3.4.5
  L-citrulline + L-aspartate + ATP = 2-(N(omega)-L-arginino)succinate + AMP + diphosphate + H(+) [RHEA:10932]
  Location: Cytoplasm
  Evidence for the pathway: by sequence model

Sub-pathway: N(2)-acetyl-L-ornithine from L-glutamate
Step 2 of 4: Acetylglutamate kinase, gene argB (CCNA_00285), UniProt B8GYF5, EC 2.7.2.8
  N-acetyl-L-glutamate + ATP = N-acetyl-L-glutamyl 5-phosphate + ADP [RHEA:14629]
  Location: Cytoplasm
  Function: Catalyzes the ATP-dependent phosphorylation of N-acetyl-L-glutamate.
  Evidence for the pathway: by sequence model
Step 3 of 4: N-acetyl-gamma-glutamyl-phosphate reductase, gene argC (CCNA_01442), UniProt B8H555, EC 1.2.1.38
  N-acetyl-L-glutamate 5-semialdehyde + phosphate + NADP(+) = N-acetyl-L-glutamyl 5-phosphate + NADPH + H(+) [RHEA:21588]
  Location: Cytoplasm
  Function: Catalyzes the NADPH-dependent reduction of N-acetyl-5-glutamyl phosphate to yield N-acetyl-L-glutamate 5-semialdehyde.
  Evidence for the pathway: by sequence model

Pathway: L-arginine biosynthesis (amino-acid biosynthesis) in Caulobacter vibrioides (strain NA1000 / CB15N) (Caulobacter crescentus).
